Starch and sucrose metabolism (KEGG pathway; reactions matched in BKMS-react) (part 1 of 2)

1. alpha,alpha-trehalose 6-phosphate + H2O = alpha,alpha-trehalose + phosphate
   enzyme: alkaline phosphatase (EC 3.1.3.1) [Homo sapiens ALPP, ALPI, ALPG, ALPL; Mus musculus Iap, Alpg, Alpl; Saccharomyces cerevisiae S288C PHO8; Escherichia coli K-12 phoA; Bacillus subtilis subsp. subtilis str. 168 phoB, phoA, phoD]; validoxylamine A 7'-phosphate phosphatase (EC 3.1.3.101); trehalose-phosphatase (EC 3.1.3.12) [Saccharomyces cerevisiae S288C TPS2; Escherichia coli K-12 otsB; Arabidopsis thaliana TPPA, TPPB, TPPC, TPPD, TPPE, TPPF, TPPG, TPPH, TPPI, TPPJ]
   note: natural substrates
   ids: KEGG R02778,R06228; MetaCyc TREHALOSEPHOSPHA-RXN; SABIO-RK 2655; BRENDA BR15936
2. alpha,alpha-trehalose 6-phosphate + H2O = D-glucose + D-glucose 6-phosphate
   enzyme: alpha,alpha-phosphotrehalase (EC 3.2.1.93) [Escherichia coli K-12 treC; Bacillus subtilis subsp. subtilis str. 168 treA]; maltose-6'-phosphate glucosidase (EC 3.2.1.122) [Bacillus subtilis subsp. subtilis str. 168 glvA]
   note: natural substrates
   ids: KEGG R00837,R06113; MetaCyc TRE6PHYDRO-RXN; SABIO-RK 1178,9171; BRENDA BR16035
3. isomaltose + h2O = 2 D-glucose
   enzyme: oligo-1,6-glucosidase (EC 3.2.1.10) [Homo sapiens SI; Mus musculus Sis; Saccharomyces cerevisiae S288C IMA2, IMA5, IMA3, IMA1, IMA4; Bacillus subtilis subsp. subtilis str. 168 malL, ycdG, yugT]; lactase (EC 3.2.1.108) [Homo sapiens LCT]; beta-primeverosidase (EC 3.2.1.149); ginsenoside Rb1 beta-glucosidase (EC 3.2.1.192); alpha-glucosidase (EC 3.2.1.20) [Homo sapiens GANC, GAA, MGAM; Mus musculus Ganc, Gaa; Saccharomyces cerevisiae S288C MAL12, MAL32; Escherichia coli K-12 malZ]; isomaltose glucohydrolase (EC 3.2.1.205); beta-glucosidase (EC 3.2.1.21) [Homo sapiens GBA3; Escherichia coli K-12 bglX; Arabidopsis thaliana BGLU1, BGLU2, BGLU3, BGLU4, BGLU5, BGLU6, BGLU7, BGLU8, BGLU9, BGLU10, BGLU11, BGLU12]; beta-galactosidase (EC 3.2.1.23) [Homo sapiens GLB1, GLB1L, GLB1L2, GLB1L3; Mus musculus Glb1, Glb1l, Glb1l2, Glb1l3; Escherichia coli K-12 ebgA, lacZ; Arabidopsis thaliana BGAL10, BGAL11, BGAL12, BGAL13, BGAL14, BGAL15, BGAL16, BGAL17, BGAL1, BGAL2, BGAL3, BGAL4; Bacillus subtilis subsp. subtilis str. 168 yesZ, ganA]; alpha,alpha-trehalase (EC 3.2.1.28) [Homo sapiens TREH; Mus musculus Treh; Saccharomyces cerevisiae S288C ATH1, NTH1, NTH2; Escherichia coli K-12 treA, treF; Arabidopsis thaliana TRE1]; glucan 1,4-alpha-glucosidase (EC 3.2.1.3) [Homo sapiens MGAM2; Saccharomyces cerevisiae S288C SGA1]; amylo-alpha-1,6-glucosidase (EC 3.2.1.33) [Homo sapiens AGL; Saccharomyces cerevisiae S288C GDB1]; sucrose alpha-glucosidase (EC 3.2.1.48) [Homo sapiens SI; Mus musculus Sis]; no enzyme assigned; glucan 1,3-beta-glucosidase (EC 3.2.1.58) [Saccharomyces cerevisiae S288C BGL2, EXG1, EXG2, SPR1]; glucan 1,6-alpha-glucosidase (EC 3.2.1.70); glucan endo-1,6-beta-glucosidase (EC 3.2.1.75); Sulfolobus solfataricus beta-glycosidase (EC 3.2.1.B26); Sulfolobus shibatae beta-glycosidase (EC 3.2.1.B33); Pyrococcus horikoshii beta-glycosidase (EC 3.2.1.B40); 1,4-alpha-glucan 6-alpha-glucosyltransferase (EC 2.4.1.24)
   note: natural substrates
   ids: KEGG R01718,R06080; MetaCyc 3.2.1.10-RXN,RXN-10772,RXN-18147; SABIO-RK 11002,11820,1830; BRENDA BR16006,BR52186,BS115619,BS115715,BS140075,BS259692,BS370064,BS381581,BS401185
4. cyclomaltodextrin + H2O = linear maltodextrin
   enzyme: cyclomaltodextrin glucanotransferase (EC 2.4.1.19); cyclomaltodextrinase (EC 3.2.1.54)
   note: natural substrates
   ids: KEGG R03122,R06160; MetaCyc 2.4.1.19-RXN,CYCLOMALTODEXTRINASE-RXN,RXN-12181; SABIO-RK 13624; BRENDA BR16009,BS372798,BS377790,BS389790,BS408388
5. 6-phospho-beta-D-glucosyl-(1->4)-D-glucose + H2O = D-glucose + D-glucose 6-phosphate
   enzyme: 6-phospho-beta-galactosidase (EC 3.2.1.85); 6-phospho-beta-glucosidase (EC 3.2.1.86) [Escherichia coli K-12 ascB, bglA, bglB, chbF; Bacillus subtilis subsp. subtilis str. 168 bglA, bglC, bglH, gmuD, licH]
   note: natural substrates
   ids: KEGG R00839,R06112; MetaCyc 6-PHOSPHO-BETA-GLUCOSIDASE-RXN; SABIO-RK 13182; BRENDA BR16029,BS430924
6. 4-[(1->4)-alpha-D-glucosyl]n-1-D-glucose = 1-alpha-D-[(1->4)-alpha-D-glucosyl]n-1-alpha-D-glucopyranoside
   enzyme: (1->4)-alpha-D-glucan 1-alpha-D-glucosylmutase (EC 5.4.99.15)
   note: natural substrates, generic, polymer
   ids: KEGG R01824,R06243; MetaCyc 5.4.99.15-RXN; BRENDA BR38
7. UDP-alpha-D-glucose + [(1->3)-beta-D-glucosyl]n = UDP + [(1->3)-beta-D-glucosyl]n+1
   enzyme: 1,3-beta-glucan synthase (EC 2.4.1.34) [Saccharomyces cerevisiae S288C FKS1, GSC2, FKS3; Arabidopsis thaliana CALS1, CALS2, CALS3, CALS4, CALS5, CALS6, CALS7, CALS8, CALS9, CALS10, CALS11, CALS12]
   note: natural substrates, polymer
   ids: KEGG R03118,R06020; MetaCyc 13-BETA-GLUCAN-SYNTHASE-RXN; BRENDA BR44215
8. UDP-alpha-D-glucose + D-fructose 6-phosphate = UDP + sucrose 6F-phosphate
   enzyme: sucrose synthase (EC 2.4.1.13) [Arabidopsis thaliana SUS1, SUS2, SUS3, SUS4, SUS5, SUS6]; sucrose-phosphate synthase (EC 2.4.1.14) [Arabidopsis thaliana SPS1, SPS2, SPS3, SPS4]
   note: natural substrates
   ids: KEGG R00766,R06073; MetaCyc SUCROSE-PHOSPHATE-SYNTHASE-RXN; SABIO-RK 8678; BRENDA BR47559,BS355460
9. UDP-alpha-D-glucose + [(1->4)-alpha-D-glucosyl]n = UDP + [(1->4)-alpha-D-glucosyl]n+1
   enzyme: glycogen(starch) synthase (EC 2.4.1.11) [Homo sapiens GYS1, GYS2; Mus musculus Gys1, Gys2; Saccharomyces cerevisiae S288C GSY1, GSY2]; starch synthase (glycosyl-transferring) (EC 2.4.1.21) [Escherichia coli K-12 glgA; Arabidopsis thaliana SS1, SS2, SS3, SS4; Bacillus subtilis subsp. subtilis str. 168 glgA]; NDP-glucose-starch glucosyltransferase (EC 2.4.1.242) [Arabidopsis thaliana GBSS1]
   note: GYS [KO:K00693] requires glycogenin [KO:K00750] for priming.; natural substrates
   ids: KEGG R00292,R06051; BRENDA BR44139,BS321969,BS410567
10. 3-phospho-D-glyceroyl phosphate + alpha-D-glucose 1-phosphate = 3-phospho-D-glycerate + alpha-D-glucose 1,6-bisphosphate
   enzyme: glucose-1,6-bisphosphate synthase (EC 2.7.1.106) [Homo sapiens PGM2L1; Mus musculus Pgm2l1]; phosphoglucomutase (alpha-D-glucose-1,6-bisphosphate-dependent) (EC 5.4.2.2) [Homo sapiens PGM1, PGM2; Mus musculus Pgm1, Pgm2; Saccharomyces cerevisiae S288C PGM1, PGM2; Escherichia coli K-12 pgm; Arabidopsis thaliana At1g23190, At1g70730, PGMP; Bacillus subtilis subsp. subtilis str. 168 pgcA]
   note: natural substrates
   ids: KEGG R01660; MetaCyc GLUCOSE-16-BISPHOSPHATE-SYNTHASE-RXN; SABIO-RK 13456; BRENDA BR47720,BS1165,BS356969
11. CTP + alpha-D-glucose 1-phosphate = diphosphate + CDP-glucose
   enzyme: glucose-1-phosphate thymidylyltransferase (EC 2.7.7.24) [Escherichia coli K-12 rfbA, rffH; Bacillus subtilis subsp. subtilis str. 168 rmlA]; glucose-1-phosphate cytidylyltransferase (EC 2.7.7.33) [Bacillus subtilis subsp. subtilis str. 168 yfnH]; UTP-glucose-1-phosphate uridylyltransferase (EC 2.7.7.9) [Homo sapiens UGP2; Mus musculus Ugp2; Saccharomyces cerevisiae S288C UGP1, YHL012W; Escherichia coli K-12 galF, galU; Arabidopsis thaliana GLCNAC1PUT2, UGP1, UGP2, UGP3; Bacillus subtilis subsp. subtilis str. 168 gtaB, yngB, ytdA]
   note: natural substrates
   ids: KEGG R00956; MetaCyc 2.7.7.33-RXN; SABIO-RK 1269; BRENDA BR47879
12. UTP + alpha-D-glucose 1-phosphate = diphosphate + UDP-glucose
   enzyme: UDP-N-acetylglucosamine diphosphorylase (EC 2.7.7.23) [Homo sapiens UAP1; Mus musculus Uap1; Saccharomyces cerevisiae S288C QRI1; Escherichia coli K-12 glmU; Arabidopsis thaliana GLCNAC1PUT1, GLCNAC1PUT2; Bacillus subtilis subsp. subtilis str. 168 glmU]; glucose-1-phosphate thymidylyltransferase (EC 2.7.7.24) [Escherichia coli K-12 rfbA, rffH; Bacillus subtilis subsp. subtilis str. 168 rmlA]; nucleoside-triphosphate-aldose-1-phosphate nucleotidyltransferase (EC 2.7.7.28); glucose-1-phosphate cytidylyltransferase (EC 2.7.7.33) [Bacillus subtilis subsp. subtilis str. 168 yfnH]; glucuronate-1-phosphate uridylyltransferase (EC 2.7.7.44); UTP-monosaccharide-1-phosphate uridylyltransferase (EC 2.7.7.64) [Arabidopsis thaliana USP]; UDP-N-acetylgalactosamine diphosphorylase (EC 2.7.7.83) [Homo sapiens UAP1; Mus musculus Uap1; Arabidopsis thaliana GLCNAC1PUT1, GLCNAC1PUT2]; UTP-glucose-1-phosphate uridylyltransferase (EC 2.7.7.9) [Homo sapiens UGP2; Mus musculus Ugp2; Saccharomyces cerevisiae S288C UGP1, YHL012W; Escherichia coli K-12 galF, galU; Arabidopsis thaliana GLCNAC1PUT2, UGP1, UGP2, UGP3; Bacillus subtilis subsp. subtilis str. 168 gtaB, yngB, ytdA]
   note: UDP-sugar pyrophosphorylase; natural substrates
   ids: KEGG R00289,R08845; MetaCyc GLUC1PURIDYLTRANS-RXN; SABIO-RK 68,8973; BRENDA BR47905,BR48768,BS383404
13. maltodextrin + D-glucose = maltooligosaccharides
   enzyme: oligo-1,6-glucosidase (EC 3.2.1.10) [Homo sapiens SI; Mus musculus Sis; Saccharomyces cerevisiae S288C IMA2, IMA5, IMA3, IMA1, IMA4; Bacillus subtilis subsp. subtilis str. 168 malL, ycdG, yugT]; glucan 1,4-alpha-glucosidase (EC 3.2.1.3) [Homo sapiens MGAM2; Saccharomyces cerevisiae S288C SGA1]; amylo-alpha-1,6-glucosidase (EC 3.2.1.33) [Homo sapiens AGL; Saccharomyces cerevisiae S288C GDB1]; 4-alpha-glucanotransferase (EC 2.4.1.25) [Homo sapiens AGL; Saccharomyces cerevisiae S288C GDB1; Escherichia coli K-12 malQ; Arabidopsis thaliana DPE1, DPE2]
   note: natural substrates
   ids: KEGG R01790,R02109,R06158,R06199; MetaCyc 3.2.1.3-RXN; BRENDA BS115710,BS322550,BS380767,BS382000
14. maltodextrin + maltodextrin = maltooligosaccharides
   enzyme: 1,4-alpha-glucan branching enzyme (EC 2.4.1.18) [Homo sapiens GBE1; Mus musculus Gbe1; Saccharomyces cerevisiae S288C GLC3; Escherichia coli K-12 glgB; Arabidopsis thaliana SBE2.1, SBE2.2, SBE3; Bacillus subtilis subsp. subtilis str. 168 glgB]; 4-alpha-glucanotransferase (EC 2.4.1.25) [Homo sapiens AGL; Saccharomyces cerevisiae S288C GDB1; Escherichia coli K-12 malQ; Arabidopsis thaliana DPE1, DPE2]; alpha-amylase (EC 3.2.1.1) [Homo sapiens AMY1A, AMY1B, AMY1C, AMY2B, AMY2A; Mus musculus Amy2a5, Amy1; Escherichia coli K-12 malS, amyA; Arabidopsis thaliana AMY1, AMY2, AMY3; Bacillus subtilis subsp. subtilis str. 168 amyE]; glucan 1,4-alpha-maltotriohydrolase (EC 3.2.1.116); glucan 1,4-alpha-maltohydrolase (EC 3.2.1.133); neopullulanase (EC 3.2.1.135); pullulanase (EC 3.2.1.41) [Bacillus subtilis subsp. subtilis str. 168 amyX]; cyclomaltodextrinase (EC 3.2.1.54); isoamylase (EC 3.2.1.68) [Arabidopsis thaliana ISA1, ISA3]
   note: Transfers a segment of a 1,4-α-D-glucan chain to a primary hydroxyl group in a similar glucan chain, forming a 1,6 branch point.  Converts amylose into amylopectin. The Common name requires a qualification depending on the product, glycogen or amylopectin, e.g. glycogen branching enzyme, amylopectin branching enzyme. The latter has frequently been termed Q-enzyme.; Hydrolysis of (1->6)-α-D-glucosidic branch linkages in glycogen, amylopectin and their β-limit dextrins. Also readily hydrolyses amylopectin. Differs from EC 3.2.1.41 (pullulanase) and EC 3.2.1.142 (limit dextrinase) by its inability to hydrolyse pullulan, and by limited action on α-limit dextrins. Maltose is the smallest sugar it can release from an α-(1->6)-linkage.; natural substrates, polymer
   ids: KEGG R02110,R06186,R06209; MetaCyc GLYCOGEN-BRANCH-RXN,RXN-4301,RXN-7710; BRENDA BS322548,BS361119,BS371171,BS373329,BS380763
15. ADP-glucose + H2O = AMP + alpha-D-glucose 1-phosphate
   enzyme: ADP-ribose diphosphatase (EC 3.6.1.13) [Homo sapiens NUDT14, NUDT5, NUDT9; Mus musculus Nudt14, Nudt5, Nudt9; Saccharomyces cerevisiae S288C YSA1; Escherichia coli K-12 nudF; Arabidopsis thaliana At4g24730, NUDT10, NUDT14, NUDT23, NUDT2, NUDT4, NUDT6, NUDT7; Bacillus subtilis subsp. subtilis str. 168 nudF]; ADP-sugar diphosphatase (EC 3.6.1.21) [Arabidopsis thaliana NUDT14]; UDP-sugar diphosphatase (EC 3.6.1.45) [Escherichia coli K-12 ushA]; nucleotide diphosphatase (EC 3.6.1.9) [Homo sapiens ASMTL, ENPP1, ENPP3, NUDT15; Mus musculus Enpp1, Enpp3, Nudt15; Saccharomyces cerevisiae S288C NPP1, NPP2, YOR111W; Escherichia coli K-12 yhdE, nudI; Bacillus subtilis subsp. subtilis str. 168 maf]; no enzyme assigned
   note: natural substrates
   ids: KEGG R00951; MetaCyc RXN-10770; SABIO-RK 1264,8816; BRENDA BS141208,BS141270
16. [(1->4)-alpha-D-glucosyl]n + phosphate = [(1->4)-alpha-D-glucosyl]n-1 + alpha-D-glucose 1-phosphate
   enzyme: glycogen phosphorylase (EC 2.4.1.1) [Homo sapiens PYGB, PYGL, PYGM; Mus musculus Pygb, Pygl, Pygm; Saccharomyces cerevisiae S288C GPH1; Escherichia coli K-12 glgP, malP; Arabidopsis thaliana PHS1, PHS2; Bacillus subtilis subsp. subtilis str. 168 glgP]
   note: Any one of debranching enzymes ([KO:K01196 K02438 K01200 K00705 K22451]) is required.; natural substrates
   ids: KEGG R01821,R02111,R06050,R06185; MetaCyc RXN-12171,RXN0-5184; SABIO-RK 2101; BRENDA BR44131,BS321850,BS321851,BS321852,BS389786
17. ADP-alpha-D-glucose + [(1->4)-alpha-D-glucosyl]n = ADP + [(1->4)-alpha-D-glucosyl]n+1
   enzyme: glycogen(starch) synthase (EC 2.4.1.11) [Homo sapiens GYS1, GYS2; Mus musculus Gys1, Gys2; Saccharomyces cerevisiae S288C GSY1, GSY2]; starch synthase (glycosyl-transferring) (EC 2.4.1.21) [Escherichia coli K-12 glgA; Arabidopsis thaliana SS1, SS2, SS3, SS4; Bacillus subtilis subsp. subtilis str. 168 glgA]; NDP-glucose-starch glucosyltransferase (EC 2.4.1.242) [Arabidopsis thaliana GBSS1]
   note: natural substrates, polymer
   ids: KEGG R02421,R06049; MetaCyc GLYCOGENSYN-RXN,RXN-14378; BRENDA BR44194,BS322461
18. sucrose + [(1->4)-alpha-D-glucosyl]n = D-fructose + [(1->4)-alpha-D-glucosyl]n+1
   enzyme: amylosucrase (EC 2.4.1.4)
   note: natural substrates, polymer
   ids: KEGG R01823,R06052; MetaCyc AMYLOSUCRASE-RXN; BRENDA BR50367
19. UDPglucose + D-fructose = UDP + sucrose
   enzyme: sucrose synthase (EC 2.4.1.13) [Arabidopsis thaliana SUS1, SUS2, SUS3, SUS4, SUS5, SUS6]; sucrose-phosphate synthase (EC 2.4.1.14) [Arabidopsis thaliana SPS1, SPS2, SPS3, SPS4]
   note: natural substrates
   ids: KEGG R00806,R06036; MetaCyc SUCROSE-SYNTHASE-RXN; SABIO-RK 590,8404; BRENDA BS322050
20. UDPglucose + (1,4-beta-D-glucosyl)n = UDP + (1,4-beta-D-glucosyl)n+1
   enzyme: cellulose synthase (UDP-forming) (EC 2.4.1.12) [Escherichia coli K-12 bcsA; Arabidopsis thaliana CESA1, CESA2, CESA3, CESA4, CESA5, CESA6, CESA7, CESA8, CESA9, CESA10]; xyloglucan 4-glucosyltransferase (EC 2.4.1.168)
   note: natural substrates, polymer
   ids: KEGG R02889,R06023; MetaCyc CELLULOSE-SYNTHASE-UDP-FORMING-RXN,RXN-12419; BRENDA BS354131
21. GDP-glucose + (1,4-beta-D-glucosyl)n = GDP + (1,4-beta-D-glucosyl)n+1
   enzyme: cellulose synthase (GDP-forming) (EC 2.4.1.29)
   note: natural substrates
   ids: KEGG R02890,R06030; MetaCyc CELLULOSE-SYNTHASE-GDP-FORMING-RXN; BRENDA BS322619
22. alpha-maltose 6'-phosphate + H2O = D-glucose + D-glucose 6-phosphate
   enzyme: maltose-6'-phosphate glucosidase (EC 3.2.1.122) [Bacillus subtilis subsp. subtilis str. 168 glvA]
   note: natural substrates
   ids: KEGG R00838,R06115; MetaCyc MALTOSE-6-PHOSPHATE-GLUCOSIDASE-RXN; SABIO-RK 1179; BRENDA BR48187,BS361166
23. 4-O-alpha-D-glucopyranosyl-D-glucopyranose + H2O = alpha-D-glucose + alpha-D-glucose
   enzyme: alpha-amylase (EC 3.2.1.1) [Homo sapiens AMY1A, AMY1B, AMY1C, AMY2B, AMY2A; Mus musculus Amy2a5, Amy1; Escherichia coli K-12 malS, amyA; Arabidopsis thaliana AMY1, AMY2, AMY3; Bacillus subtilis subsp. subtilis str. 168 amyE]; oligo-1,6-glucosidase (EC 3.2.1.10) [Homo sapiens SI; Mus musculus Sis; Saccharomyces cerevisiae S288C IMA2, IMA5, IMA3, IMA1, IMA4; Bacillus subtilis subsp. subtilis str. 168 malL, ycdG, yugT]; glucan 1,4-alpha-maltohydrolase (EC 3.2.1.133); alpha-D-xyloside xylohydrolase (EC 3.2.1.177) [Escherichia coli K-12 yicI; Arabidopsis thaliana XYL1, XYL2]; alpha-glucosidase (EC 3.2.1.20) [Homo sapiens GANC, GAA, MGAM; Mus musculus Ganc, Gaa; Saccharomyces cerevisiae S288C MAL12, MAL32; Escherichia coli K-12 malZ]; mannosyl-oligosaccharide alpha-1,3-glucosidase (EC 3.2.1.207) [Homo sapiens GANAB; Mus musculus Ganab; Saccharomyces cerevisiae S288C ROT2]; beta-glucosidase (EC 3.2.1.21) [Homo sapiens GBA3; Escherichia coli K-12 bglX; Arabidopsis thaliana BGLU1, BGLU2, BGLU3, BGLU4, BGLU5, BGLU6, BGLU7, BGLU8, BGLU9, BGLU10, BGLU11, BGLU12]; alpha,alpha-trehalase (EC 3.2.1.28) [Homo sapiens TREH; Mus musculus Treh; Saccharomyces cerevisiae S288C ATH1, NTH1, NTH2; Escherichia coli K-12 treA, treF; Arabidopsis thaliana TRE1]; glucan 1,4-alpha-glucosidase (EC 3.2.1.3) [Homo sapiens MGAM2; Saccharomyces cerevisiae S288C SGA1]; sucrose alpha-glucosidase (EC 3.2.1.48) [Homo sapiens SI; Mus musculus Sis]; glucan 1,3-beta-glucosidase (EC 3.2.1.58) [Saccharomyces cerevisiae S288C BGL2, EXG1, EXG2, SPR1]; glucan 1,6-alpha-glucosidase (EC 3.2.1.70)
   note: natural substrates
   ids: KEGG R00028,R06084; MetaCyc RXN-15910; SABIO-RK 10214,620; BRENDA BS372091,BS411383,BS430366
24. laminarin + H2O = laminarioligosaccharides + D-glucose
   enzyme: glucan 1,3-beta-glucosidase (EC 3.2.1.58) [Saccharomyces cerevisiae S288C BGL2, EXG1, EXG2, SPR1]; endo-1,3(4)-beta-glucanase (EC 3.2.1.6); beta-glucosidase (EC 3.2.1.21) [Homo sapiens GBA3; Escherichia coli K-12 bglX; Arabidopsis thaliana BGLU1, BGLU2, BGLU3, BGLU4, BGLU5, BGLU6, BGLU7, BGLU8, BGLU9, BGLU10, BGLU11, BGLU12]; glucan endo-1,3-beta-D-glucosidase (EC 3.2.1.39) [Saccharomyces cerevisiae S288C DSE4, ACF2, TOH1, TOS1; Arabidopsis thaliana BG1, BG3, BG4, BG5, At4g16260, At5g42100, At1g32860, At4g29360, At5g56590, At2g27500, At1g11820, At1g66250]
   note: endo-type cleavage (ec 3.2.1.39)   exo-type cleavage (ec 3.2.1.58)   ec 3.2.1.58 forms alpha-D-Glucose (see R03115); natural substrates, polymer
   ids: KEGG R00308,R03115,R06078,R06204; MetaCyc 3.2.1.39-RXN,3.2.1.58-RXN; BRENDA BS373684
25. 2 D-glucose 1-phosphate = D-glucose + D-glucose 1,6-bisphosphate
   enzyme: glucose-1-phosphate phosphodismutase (EC 2.7.1.41)
   note: natural substrates
   ids: KEGG R00960; MetaCyc GLUCOSE-1-PHOSPHATE-PHOSPHODISMUTASE-RXN; BRENDA BR47779,BS452281
26. UDP-sugar + H2O = UMP + alpha-D-aldose 1-phosphate
   enzyme: UDP-sugar diphosphatase (EC 3.6.1.45) [Escherichia coli K-12 ushA]; nucleotide diphosphatase (EC 3.6.1.9) [Homo sapiens ASMTL, ENPP1, ENPP3, NUDT15; Mus musculus Enpp1, Enpp3, Nudt15; Saccharomyces cerevisiae S288C NPP1, NPP2, YOR111W; Escherichia coli K-12 yhdE, nudI; Bacillus subtilis subsp. subtilis str. 168 maf]; phosphodiesterase I (EC 3.1.4.1) [Homo sapiens ENPP1, ENPP3, FAN1; Mus musculus Enpp1, Enpp3, Fan1; Saccharomyces cerevisiae S288C NPP1, NPP2; Arabidopsis thaliana FAN1]
   note: natural substrates
   ids: KEGG R00287,R03986; MetaCyc UDPSUGARHYDRO-RXN; SABIO-RK 446; BRENDA BR3333,BS139792,BS402967
27. sucrose + [(1->6)-alpha-D-glucosyl]n = D-fructose + [(1->6)-alpha-D-glucosyl]n+1
   enzyme: sucrose-1,6-alpha-glucan 3(6)-alpha-glucosyltransferase (EC 2.4.1.125); dextransucrase (EC 2.4.1.5)
   note: natural substrates, polymer
   ids: KEGG R02120,R06066; MetaCyc 2.4.1.125-RXN; BRENDA BR44230
28. Fructose 6-phosphate = Glucose 6-phosphate
   enzyme: mannose-6-phosphate isomerase (EC 5.3.1.8) [Homo sapiens MPI; Mus musculus Mpi; Saccharomyces cerevisiae S288C PMI40; Escherichia coli K-12 manA; Arabidopsis thaliana PMI1, PMI2; Bacillus subtilis subsp. subtilis str. 168 manA, gmuF, yvyI]; glucose-6-phosphate isomerase (EC 5.3.1.9) [Homo sapiens GPI; Mus musculus Gpi; Saccharomyces cerevisiae S288C PGI1; Escherichia coli K-12 pgi; Arabidopsis thaliana PGI1, PGIC; Bacillus subtilis subsp. subtilis str. 168 pgi]; glutamine-fructose-6-phosphate transaminase (isomerizing) (EC 2.6.1.16) [Homo sapiens GFPT1, GFPT2; Mus musculus Gfpt1, Gfpt2; Saccharomyces cerevisiae S288C GFA1, YMR084W; Escherichia coli K-12 glmS; Arabidopsis thaliana GFAT1; Bacillus subtilis subsp. subtilis str. 168 glmS]
   note: natural substrates
   ids: KEGG R00771; SABIO-RK 1123,8448; BRENDA BS1067
29. GDP-Glc + H2O = GMP + Glc-1-phosphate
   enzyme:  (EC 3.6.1); ADP-sugar diphosphatase (EC 3.6.1.21) [Arabidopsis thaliana NUDT14]; UDP-sugar diphosphatase (EC 3.6.1.45) [Escherichia coli K-12 ushA]; nucleotide diphosphatase (EC 3.6.1.9) [Homo sapiens ASMTL, ENPP1, ENPP3, NUDT15; Mus musculus Enpp1, Enpp3, Nudt15; Saccharomyces cerevisiae S288C NPP1, NPP2, YOR111W; Escherichia coli K-12 yhdE, nudI; Bacillus subtilis subsp. subtilis str. 168 maf]
   note: natural substrates
   ids: KEGG R01233; BRENDA BS141275,BS405235
30. cellotriose + H2O = cellobiose + glucose
   enzyme: licheninase (EC 3.2.1.73) [Bacillus subtilis subsp. subtilis str. 168 bglS]; glucan 1,4-beta-glucosidase (EC 3.2.1.74); cellulose 1,4-beta-cellobiosidase (non-reducing end) (EC 3.2.1.91); xyloglucan-specific endo-beta-1,4-glucanase (EC 3.2.1.151) [Arabidopsis thaliana XTH15, XTH31]; cellulose 1,4-beta-cellobiosidase (reducing end) (EC 3.2.1.176); beta-glucosidase (EC 3.2.1.21) [Homo sapiens GBA3; Escherichia coli K-12 bglX; Arabidopsis thaliana BGLU1, BGLU2, BGLU3, BGLU4, BGLU5, BGLU6, BGLU7, BGLU8, BGLU9, BGLU10, BGLU11, BGLU12]; beta-mannosidase (EC 3.2.1.25) [Homo sapiens MANBA; Mus musculus Manba]; glucan endo-1,3-beta-D-glucosidase (EC 3.2.1.39) [Saccharomyces cerevisiae S288C DSE4, ACF2, TOH1, TOS1; Arabidopsis thaliana BG1, BG3, BG4, BG5, At4g16260, At5g42100, At1g32860, At4g29360, At5g56590, At2g27500, At1g11820, At1g66250]; cellulase (EC 3.2.1.4) [Escherichia coli K-12 bcsZ; Arabidopsis thaliana At1g75680, At2g32990, At2g44540, At2g44550, At2g44560, At2g44570, At3g43860, At4g02290, At4g09740, At4g11050, CEL2, At4g23560; Bacillus subtilis subsp. subtilis str. 168 eglS]
   note: natural substrates
   ids: KEGG R01444,R02887,R06105; SABIO-RK 1626; BRENDA BS259927,BS372652,BS372661,BS392069